Organism: Homo sapiens
Source: HPA subcellular, main location

Members (105):
ABHD5, ACBD7, ACKR2, AKT2, ALS2, AP1M1, APOB, ARPC1B, ARSF, ATP6V1A, BORCS7, BRAF, BRD10, C9orf72, COL25A1, CRYGA, CRYGB, CRYGC, CRYGD, CSK, CXorf38, CYB5A, DCP1B, DENND1A, DENND3, DGAT2, DRG2, EFNA5, EIF2B3, ELOVL3, EPS15, EVL, FMO4, FNBP1L, FRAT1, GALNT16, GIMAP4, GM2A, GPBP1, GRIPAP1, HAO2, HMOX2, HOOK2, HPGDS, ICA1, IFI30, IGKC, IL1RAP, JOSD1, KHK
LEG1, LIPA, MAP3K14, MINDY4, MVK, NTRK1, OSBPL8, OXLD1, P4HTM, PADI3, PALD1, PCDH17, PFN3, PHKA1, PHLDB1, PITPNB, PLA2G4E, PLCG2, POLB, PPP5C, PREX1, PRKG1, PSMB10, RABEP1, RHOQ, RIPK4, RNF167, RUBCN, RUFY1, SCRN3, SEC31A, SHISA9, SHISAL1, SLC12A6, SLC33A1, SLC7A14, SNX14, SNX5, SORCS2, SPATA21, SPG21, SQLE, SQSTM1, TDRP, TMIE, TMUB2, TRAPPC2L, UBA5, UGT3A1, VPS29
VSIG1, WDR59, ZDHHC24, ZFYVE16, ZFYVE9

Category: Cytosol;Vesicles